1-hexadecanoyl-2-(9-oxononanoyl)-sn-glycero-3-phosphocholine + NADPH + H(+) = 1-hexadecanoyl-2-(9-hydroxynonanoyl)-sn-glycero-3-phosphocholine + NADP(+)
Rhea reaction RHEA:58592

Left side:
- 1-hexadecanoyl-2-(9-oxononanoyl)-sn-glycero-3-phosphocholine: CHEBI:61042; formula C33H64NO9P, charge 0; SMILES CCCCCCCCCCCCCCCC(=O)OC[C@H](COP(=O)([O-])OCC[N+](C)(C)C)OC(=O)CCCCCCCC=O
- NADPH [NADPH(4−)]: CHEBI:57783; formula C21H26N7O17P3, charge -4; SMILES NC(=O)C1=CN([C@@H]2O[C@H](COP(=O)([O-])OP(=O)([O-])OC[C@H]3O[C@@H](n4cnc5c(N)ncnc54)[C@H](OP(=O)([O-])[O-])[C@@H]3O)[C@@H](O)[C@H]2O)C=CC1
- H(+) [hydron]: CHEBI:15378; formula H, charge 1; SMILES [H+]
Right side:
- 1-hexadecanoyl-2-(9-hydroxynonanoyl)-sn-glycero-3-phosphocholine [1-palmitoyl-2-(9-hydroxynonanoyl)-sn-glycero-3-phosphocholine]: CHEBI:142749; formula C33H66NO9P, charge 0; SMILES CCCCCCCCCCCCCCCC(=O)OC[C@H](COP(=O)([O-])OCC[N+](C)(C)C)OC(=O)CCCCCCCCO
- NADP(+) [NADP(3−)]: CHEBI:58349; formula C21H25N7O17P3, charge -3; SMILES NC(=O)c1ccc[n+]([C@@H]2O[C@H](COP(=O)([O-])OP(=O)([O-])OC[C@H]3O[C@@H](n4cnc5c(N)ncnc54)[C@H](OP(=O)([O-])[O-])[C@@H]3O)[C@@H](O)[C@H]2O)c1
Reaction SMILES (left to right): [H]C(=O)CCCCCCCC(=O)O[C@H](COC(=O)CCCCCCCCCCCCCCC)COP(=O)([O-])OCC[N+](C)(C)C.NC(=O)C1=CN([C@@H]2O[C@H](COP(=O)([O-])OP(=O)([O-])OC[C@H]3O[C@@H](N4C=NC5=C4N=CN=C5N)[C@H](OP(=O)([O-])[O-])[C@@H]3O)[C@@H](O)[C@H]2O)C=CC1.[H+]>>CCCCCCCCCCCCCCCC(=O)OC[C@H](COP(=O)([O-])OCC[N+](C)(C)C)OC(=O)CCCCCCCCO.NC(=O)C1=CC=C[N+]([C@@H]2O[C@H](COP(=O)([O-])OP(=O)([O-])OC[C@H]3O[C@@H](N4C=NC5=C4N=CN=C5N)[C@H](OP(=O)([O-])[O-])[C@@H]3O)[C@@H](O)[C@H]2O)=C1
Status: approved, chemically balanced.

Enzymes curated in Swiss-Prot (7 proteins, 7 organisms):
- Homo sapiens (Human): AKR1B1, Aldo-keto reductase family 1 member B1 (P15121; experimental; PMID:17381426)
- Mus musculus (Mouse): Akr1b1, Aldo-keto reductase family 1 member B1 (P45376; experimental; PMID:17381426)
- Bos taurus (Bovine): AKR1B1, Aldo-keto reductase family 1 member B1 (P16116; by similarity)
- Drosophila melanogaster (Fruit fly): Ar1, Aldo-keto reductase 1B (M9PF61; by similarity)
- Oryctolagus cuniculus (Rabbit): AKR1B1, Aldo-keto reductase family 1 member B1 (P15122; by similarity)
- Rattus norvegicus (Rat): Akr1b1, Aldo-keto reductase family 1 member B1 (P07943; by similarity)
- Sus scrofa (Pig): AKR1B1, Aldo-keto reductase family 1 member B1 (P80276; by similarity)

Literature: PMID:17381426
